Ryr2 (MGI:MGI:99685)
Organism: Mus musculus
Type: Gene Ontology causal activity model

Annotated activities:
- Ryr2 has calmodulin binding [PMID 17431507]
- Ryr2 acts causally upstream of or within calcium ion transport [PMID 14593104]
- Ryr2 acts causally upstream of or within calcium ion transmembrane transport (occurs in heart) [PMID 21673970]
- Ryr2 acts causally upstream of or within positive regulation of heart rate [PMID 12089338]
- Ryr2 acts causally upstream of or within release of sequestered calcium ion into cytosol by sarcoplasmic reticulum (occurs in cardiac muscle cell) [PMID 12089338]
- Ryr2 acts causally upstream of or within calcium ion transmembrane import into cytosol [PMID 17431507]
- Ryr2 acts causally upstream of or within cellular response to caffeine (occurs in cardiac muscle cell) [PMID 12089338]
- Ryr2 acts causally upstream of or within cardiac muscle hypertrophy [PMID 17431507]
- Ryr2 acts causally upstream of or within response to caffeine [PMID 14593104]
- Ryr2 acts causally upstream of or within left ventricular cardiac muscle tissue morphogenesis [PMID 17431507]
- Ryr2 has obsolete organic cyclic compound binding [PMID 17431507]
- Ryr2 has protein binding; input Cacna1c [PMID 16352659]
- Ryr2 has protein binding; input Fkbp1b; occurs in ON-bipolar cell; occurs in heart [PMID 21788490]
- Ryr2 has ryanodine-sensitive calcium-release channel activity [PMID 17431507]
Other statements:
- Ryr2 (located in Z disc (part of regular ventricular cardiac myocyte)) [PMID 19383796]
- Ryr2 (located in Z disc) [PMID 16204356]
- Ryr2 (located in membrane) [PMID 14593104]
- Ryr2 (located in membrane) [PMID 17431507]
- Ryr2 (located in sarcoplasmic reticulum (part of heart; part of ON-bipolar cell)) [PMID 21788490]
- Ryr2 (located in sarcoplasmic reticulum membrane) [PMID 16481613]
- Ryr2 (located in smooth endoplasmic reticulum) [PMID 23454728]
- Ryr2 (part of protein-containing complex) [PMID 18468998]